DON1 (SGD:S000002681)
Organism: Saccharomyces cerevisiae S288C
Type: Gene Ontology causal activity model

Annotated activities:
- DON1 acts in ascospore wall assembly [PMID 11973299]
- DON1 has no recorded molecular function [GO_REF:0000015]
Other statements:
- DON1 (located in prospore membrane leading edge) [PMID 10899120]
- DON1 (located in prospore membrane) [PMID 11742972]